Curated chemical-gene interactions, Comparative Toxicogenomics Database
Organism: Mus musculus

The compound binds to protein:
- Chrm4 (PMID 9495837)

The compound results in increased expression of protein:
- Ngf (PMID 9869257)

Compound: N-methyltropan-3-yl 2-(4-bromophenyl)propionate (MeSH C087567)
